2-dimethylamino-4,5,6,7-tetrabromo-1H-benzimidazole
Mus musculus, Comparative Toxicogenomics Database, MeSH C492322

Interactions in context:
- 2-dimethylamino-4,5,6,7-tetrabromo-1H-benzimidazole inhibits the reaction [Cyclosporine results in increased expression of HSPA5 protein] (PMID 22155090)
- 2-dimethylamino-4,5,6,7-tetrabromo-1H-benzimidazole inhibits the reaction [Cyclosporine results in increased cleavage of PARP1 protein] (PMID 22155090)
